Category: Extraskeletal Myxoid Chondrosarcoma
Organism: Homo sapiens
Source: DisGeNet, disease

Members (5):
EWSR1, NR4A3, TAF15, TCF12, TFG